PhoPQ-activated protein
KEGG ortholog K07801
Symbol: pagK

[Pathways]
  Two-component system (map02020)

[References]
  Gunn JS et al. Identification of PhoP-PhoQ activated genes within a duplicated region of the Salmonella typhimurium chromosome. Microb Pathog 25:77-90 (1998) PMID:9712687
